Candidate Mus musculus genes, from OCR of the figure and alias matching: Nox4, Hif1a, Epo

Caption: The PKC/HIF-1α signaling pathway in the condition of hypoxia.
Paper: Guhong Injection Alleviates Cerebral Ischemia–Reperfusion Injury via the PKC/HIF-1α Pathway in Rats. Li Yu, et al. Front Pharmacol. 2021;12:716121. PMC8443782, F9
Pathway figure: Guhong Injection Alleviates Cerebral Ischemia–Reperfusion Injury via the PKC/HIF-1A Pathway in Rats
